WFDC9 (Homo sapiens): relations recorded in Comparative Toxicogenomics Database
Pathway Commons computed the links between genes from records about chemicals. Many just mean that two genes share a chemical or a treatment in the cited papers.

WFDC9 is affected by CGP 52608 [PMID 28238834]; benzo[a]pyrene [PMID 27901495].
WFDC9 is in a complex with RORA.